Oncogenic seRNA participates in carcinogenic processes through activating various signal-pathway
Oncogenic seRNA functional activation: a novel mechanism of tumorigenesis. Yuan Tan, et al. Mol Cancer. 2020;19:74. PMC7149907, F5

Oncogenic seRNA participates in carcinogenic processes through activating various signal-pathway. Oncogenic seRNA mediates chromatin loops formation to regulate oncogene expression, inducing cancer development. seRNA in Treg cells mediates immunosuppression. seRNAs existing in CD4+ T, B cells and macrophages mediate anticancer immunity through upregulating IFN-γ. seRNA-mediated MYC upregulates CD47 and PD-L1 to inhibit immunity. seRNA from TP53 SE strengthens TP53 transcription to induce cell-cycle arrest, consequently suppressing cell proliferation. seRNA CCAT1/TP63/SOX2 complex enhances EGFR transcription and activates RAF/ERK and PI3K/AKT signal pathway, which enhances cancer cells proliferation. seRNA LINC01503/EBP activates PI3K/AKT signaling, seRNA LINC01503/ERK2 and seRNA/EHZ2 activate p38 MAPK signaling, these pathways accelerate autophagy. seRNA-mediated Hippo/YAP induces autophagy inhibition, and regulates apoptosis via Bax and Bcl-2. seRNA-conducted Hippo/YAP also induces angiogenesis via enhancing Ang2, VE-cadherin and α–SMA expression. seRNA downregulates VASH1 to facilitate angiogenesis. SE-mediated GSK-3β drives angiogenesis by triggering ANG, AM, β-catenin pathways and upregulating VEGF. seRNA accelerates EMT by upregulating Snail, Slug, ZEB1 and Twist1 or enhancing Wnt/β-catenin signaling. seRNA-induced YAP/TAZ upregulates CTGF and Cyr61 to promote α–SMA overexpression and ECM protein deposition, accelerating ECM remodeling. seRNA drives CAFs activation to mediate ECM remodeling via MMP-2,9 and TGF-β/Snail/RhoA activation. There is a positive feedback loop between a stiff ECM and CAFs activation

Text mining of the figure suggests these Homo sapiens genes: LINC01503, EZH2, GSK3B, CD4, MYC, TP63, SOX2, TP53, CTNNB1, EGFR, RHOA, CD47, CDH5
